Data on one enzyme class from the literature (BRENDA)

Strack, D.; Ruhoff, R.; Gräwe, W. Hydroxycinnamoyl-coenzyme-A:tartronate hydroxycinnamoyltransferase in protein preparations from mung bean (1986), Phytochemistry, 25, 833-837.
Organisms: Vigna radiata var. radiata
Substrates and products: caffeoyl-CoA + tartronic acid <=> CoA + caffeoyltartronic acid; feruloyl-CoA + tartronic acid <=> CoA + feruloyltartronic acid; 1-(p-coumaroyl)-glucose does not act as acyl donor; p-coumaroyl-CoA + tartronic acid <=> CoA + p-coumaroyltartronic acid
KM: 0.011 mM for p-coumaroyltartronic acid; 0.02 mM for caffeoyltartronic acid; 0.061 mM for CoA (+ p-coumaroyltartronic acid); 0.063 mM for CoA (+ caffeoyltartronic acid); 0.065 mM for feruloyltartronic acid
Specific activity: 0.000402 µmol/min/mg (reverse reaction); 0.000414 µmol/min/mg (forward reaction)
Source tissue: leaf; root
pH optimum: 7 (in presence of EDTA and a thiol compound, e.g. dithioerythritol)
Temperature optimum: 30 °C
Purification: partial, from leaf

Enzyme: EC 2.3.1.106: tartronate O-hydroxycinnamoyltransferase.
Synonyms: hydroxycinnamoyl-coenzyme-A:tartronate hydroxycinnamoyltransferase, hydroxycinnamoyltransferase, tartronate, tartronate sinapoyltransferase
Strack 1986, Protein: mung bean